DMRT1: pathway-derived functional interactions
Reactome functional interaction network. Organism: Homo sapiens.

- DMRT1 is acted on by [expression control] TCF12.
- DMRT1 is functionally linked, without direction, to [same reaction] FGF9, NR5A1, SOX9, SRY.